galactan degradation locus of Geobacillus stearothermophilus (PUL0282)

Experimentally studied polysaccharide utilization locus (dbCAN-PUL).
Substrate: galactan
Direction: degradation
Organism: Geobacillus stearothermophilus
Genome: JF327803.1, 80-11724
Loci: AEH26451.1-AEH26457.1
Evidence: enzyme activity assay
PMID: 23216604
CAZyme families: CBM61|GH53|CBM61,GH42
Paper: Functional characterization of the galactan utilization system of Geobacillus stearothermophilus. 23216604, FEBS J. 2013 Feb;280(3):950-64. doi: 10.1111/febs.12089. Epub 2013 Jan 7.

Type I galactan is a pectic polysaccharide composed of beta-1,4 linked units of d-galactose and is part of the main plant cell wall polysaccharides, which are the most abundant sources of renewable carbon in the biosphere. The thermophilic bacterium Geobacillus stearothermophilus T-6 possesses an extensive system for the utilization of plant cell wall polysaccharides, including a 9.4-kb gene cluster, ganREFGBA, which encodes galactan-utilization elements. Based on enzyme activity assays, the ganEFGBA genes, which probably constitute an operon, are induced by short galactosaccharides but not by galactose. GanA is a glycoside hydrolase family 53 beta-1,4-galactanase, active on high molecular weight galactan, producing galactotetraose as the main product. Homology modelling of the active site residues suggests that the enzyme can accommodate at least eight galactose molecules (at subsites -4 to +4) in the active site. GanB is a glycoside hydrolase family 42 beta-galactosidase capable of hydrolyzing short beta-1,4 galactosaccharides into galactose. Applying both GanA and GanB on galactan resulted in the full degradation of the polymer into galactose. The ganEFG genes encode an ATP-binding cassette sugar transport system whose sugar-binding lipoprotein, GanE, was shown to bind galacto-oligosaccharides. The utilization of galactan by G. stearothermophilus involves the extracellular galactanase GanA cleaving galactan into galacto-oligosaccharides that enter the cell via a specific transport system GanEFG. The galacto-oligosaccharides are further degraded by the intracellular beta-galactosidase GanB into galactose, which is then metabolized into UDP-glucose via the Leloir pathway by the galKET gene products. DATABASE: Nucleotide sequence data have been deposited in the GenBank database under the accession number JF327803.

Genes in order:

mcp, 81-1775 (-): transporter, TC 1.B.52.2.1
ganR, 2379-3371 (+): transcription factor, LacI,DBD-SUPERFAMILY + 0044558
ganE, 3493-4782 (+): transporter, TC 3.A.1.1.2
ganF, 4957-6213 (+): transporter, TC 3.A.1.1.2
ganG, 6217-7068 (+): transporter, TC 3.A.1.1.2
ganB, 7091-9151 (+): CAZyme, GH42
ganA, 9280-11724 (+): CAZyme, CBM61 + GH53 + CBM61